# beta-glucan degradation locus of Segatella copri DSM 18205 (PUL0750)

Experimentally studied polysaccharide utilization locus (dbCAN-PUL).
Substrate: beta-glucan
Direction: degradation
Organism: Segatella copri DSM 18205
Genome: NZ_CP102288.1, 243976-266452
Loci: NQ544_RS01005-NQ544_RS01055 (NQ544_01005-NQ544_01055)
Evidence: RNA-seq, BCA assay, pNP glycoside assay, HPAEC-PAD, qRT-PCR, gas chromatography and mass spectrometry, thin layer chromatography
PMID: 39122003+39636128
CAZyme families: GH3,GH5_4,GH94

Genes in order:

NQ544_RS01005, 1-4134 (+): transcription factor, HTH_AraC,HTH_AraC,DBD-SUPERFAMILY + 0036286,DBD-SUPERFAMILY + 0035607
NQ544_RS01010, 4314-5534 (+): CAZyme, GH5_4
NQ544_RS01015, 5563-8739 (+): transporter, TC 1.B.14.6.2
NQ544_RS01020, 8764-10551 (+): transporter, TC 8.A.46.2.2
NQ544_RS01025, 10629-11615 (+): hypothetical protein
NQ544_RS01030, 11668-13986 (+): CAZyme, GH3
NQ544_RS01035, 14179-15495 (+): DNA recombination protein RmuC
NQ544_RS01040, 15743-17332 (+): mannitol dehydrogenase family protein
NQ544_RS01045 (uxuA), 17366-18637 (+): mannonate dehydratase
NQ544_RS01050, 18752-19159 (-): hypothetical protein
NQ544_RS01055, 19982-22477 (-): CAZyme, GH94